MNXR207006: reaction in the MetaNetX namespace

Reaction: diphosphate + CO2 + thiamine phosphate = 2-Methyl-4-amino-5-hydroxymethylpyrimidine diphosphate + 2 H(+) + 2-(2-carboxy-4-methylthiazol-5-yl)ethyl phosphate
Mass and charge balanced.
Compounds:
- diphosphate (MNXM11; chebi:33019), HO7P2, charge -3, SMILES [H]OP(=O)([O-])OP(=O)([O-])[O-]
- CO2 (MNXM13; chebi:16526), CO2, charge 0, SMILES O=C=O
- thiamine phosphate (MNXM662; chebi:37575), C12H16N4O4PS, charge -1, SMILES CC1=NC(N)=C(C[N+]2=CSC(CCOP(=O)([O-])[O-])=C2C)C=N1
- 2-Methyl-4-amino-5-hydroxymethylpyrimidine diphosphate (MNXM1560261; vmhM:2mahmp), C6H8N3O7P2, charge -3, SMILES [H]/N=C1\[N-]C(C)=NC=C1COP(=O)(O)OP(=O)([O-])[O-]
- H(+) (MNXM1; mnx:PROTON), H, charge 1, SMILES [H+]
- 2-(2-carboxy-4-methylthiazol-5-yl)ethyl phosphate (MNXM4961; chebi:62890), C7H7NO6PS, charge -3, SMILES CC1=C(CCOP(=O)([O-])[O-])SC(C(=O)[O-])=N1

The same reaction in each source database:
- VMH TMPPP_1: 2 h + 2-Methyl-4-amino-5-hydroxymethylpyrimidine diphosphate + 4-Methyl-5-[2-(phosphonooxy)ethyl]-1,3-thiazole-2-carboxylate => Carbon dioxide + Diphosphate + Thiamin monophosphate
